3-chlorocatechol degradation (BRENDA pathway; reactions matched in BKMS-react)

- carboxymethylenebutenolidase (EC 3.1.1.45) [Saccharomyces cerevisiae S288C YDL086W; Escherichia coli K-12 ysgA]: 4-carboxymethylenebut-2-en-4-olide + H2O = 4-oxohex-2-enedioate
   note: natural substrates
   ids: KEGG R03893,R06838; MetaCyc CARBOXYMETHYLENEBUTENOLIDASE-RXN,RXN-9868; BRENDA BR11718,BS364273
- maleylacetate reductase (EC 1.3.1.32): 3-oxoadipate + NADP+ = 2-maleylacetate + NADPH + H+
   note: NAD+ (see R02988); natural substrates
   ids: KEGG R02989; MetaCyc MALEYLACETATE-REDUCTASE-RXN; BRENDA BR36814
- Chloromuconate cycloisomerase (EC 5.5.1.7); no enzyme assigned: (+)-5-Chloromuconolactone = trans-4-Carboxymethylenebut-2-en-4-olide + Cl-
   note: natural substrates
   ids: MetaCyc RXN-9894; BRENDA BS1280
-  (EC 1.13.11); catechol 1,2-dioxygenase (EC 1.13.11.1);  (EC 1.13.11.M6): 3-chlorocatechol + O2 = 2-chloro-cis,cis-muconate
   note: natural substrates
   ids: KEGG R06839; MetaCyc RXN-9860; BRENDA BS260574
- Chloromuconate cycloisomerase (EC 5.5.1.7): 2-Chloro-cis,cis-muconate = 5-Chloromuconolactone
   note: natural substrates
   ids: MetaCyc RXN-9867; BRENDA BS1271
Gene names in square brackets are Swiss-Prot proteins with that EC number.